# Teglarinad chloride (USAN/INN)
KEGG drug D09678

Properties
Formula: C30H43ClN5O8. Cl
Exact mass: 671.2489
Mol weight: 672.59

Efficacy
Antineoplastic

Targets
NAMPT

Pathways of the targets
Nicotinate and nicotinamide metabolism (hsa00760)

Classification
Target-based classification of drugs > Enzymes > Transferases (EC2) > Pentosyltransferases > NAMPT

Cross-references
CAS: 432037-57-5
PubChem: 124490418
LigandBox: D09678
